MetaCyc pathway class: Interconversions

ModelSEED biochemistry holds 100 reactions in this class.

Broader classes: Activation/Inactivation/Interconversion

Pathways whose reactions all fall in this class (27):
- abscisic acid degradation by glucosylation (4 reactions)
- acyl carrier protein activation (2 reactions)
- acyl carrier protein metabolism (4 reactions)
- afrormosin conjugates interconversion (5 reactions)
- biochanin A conjugates interconversion (7 reactions)
- cichoriin interconversion (2 reactions)
- daidzein conjugates interconversion (7 reactions)
- daphnin interconversion (3 reactions)
- diadinoxanthin and diatoxanthin interconversion (2 reactions)
- formononetin conjugates interconversion (7 reactions)
- genistein conjugates interconversion (7 reactions)
- geranyl acetate biosynthesis (2 reactions)
- homocysteine and cysteine interconversion (3 reactions)
- maackiain conjugates interconversion (7 reactions)
- medicarpin conjugates interconversion (7 reactions)
- methyl indole-3-acetate interconversion (2 reactions)
- oleandomycin activation/inactivation (4 reactions)
- phenylethyl acetate biosynthesis (1 reactions)
- UDP-α-D-galactose biosynthesis (3 reactions)
- UDP-α-D-galacturonate biosynthesis I (from UDP-D-glucuronate) (1 reactions)
- UDP-α-D-glucuronate biosynthesis (from UDP-glucose) (2 reactions)
- UDP-α-D-xylose biosynthesis (3 reactions)
- UDP-β-L-arabinose biosynthesis I (from UDP-α-D-xylose) (2 reactions)
- UDP-β-L-rhamnose biosynthesis (4 reactions)
- UDP-D-apiose biosynthesis (from UDP-D-glucuronate) (1 reactions)
- UDP-sugars interconversion (14 reactions)
- violaxanthin, antheraxanthin and zeaxanthin interconversion (12 reactions)